Tricarboxylic acid cycle in Caulobacter vibrioides (strain ATCC 19089 / CIP 103742 / CB 15) (Caulobacter crescentus)

Class: Carbohydrate metabolism

Sub-pathway: (S)-malate from fumarate
Step 1 of 1: Fumarate hydratase class II, gene fumC (CC_2109), UniProt Q9A6I5, EC 4.2.1.2
  (S)-malate = fumarate + H2O [RHEA:12460]
  Location: Cytoplasm
  Evidence for the pathway: by sequence model

Sub-pathway: succinate from succinyl-CoA (ligase route)
Step 1 of 1: Succinate--CoA ligase [ADP-forming] subunit beta, gene sucC (CC_0337), UniProt Q9AB94, EC 6.2.1.5
  succinyl-CoA + ADP + phosphate => succinate + ATP + CoA [RHEA:17661]
  succinyl-CoA + GDP + phosphate => GTP + succinate + CoA [RHEA:22120]
  Cofactors: Mg(2+)
  Evidence for the pathway: by sequence model
